Reactions recorded in ECMDB (Escherichia coli K-12 MG1655)

Riboflavin + Adenosine triphosphate => Hydrogen ion + Flavin Mononucleotide + ADP
Nicotinamide riboside + Adenosine triphosphate => Hydrogen ion + Nicotinamide ribotide + ADP
a peptidoglycan dimer (meso-diaminopimelate containing) + Water => a peptidoglycan with D,D cross-links (meso-diaminopimelate containing) + Undecaprenyl diphosphate + D-Alanine
ADP + Hydrogen ion + Phosphoenolpyruvic acid <=> Adenosine triphosphate + Pyruvic acid (R00200; PMID 22102590, 21988831)
L-Tyrosine + S-Adenosylmethionine + a reduced electron acceptor => Dehydroglycine + p-Cresol + 5'-Deoxyadenosine + L-Methionine + an oxidized electron acceptor + Hydrogen ion
8-oxo-dGTP + Water => Hydrogen ion + 8-oxo-dGMP + Pyrophosphate (PMID 22102590)
Adenosine triphosphate + Water + Zinc => ADP + Hydrogen ion + Phosphate + Zinc (PMID 21988831)
7-carboxy-7-deazaguanine + Ammonia + Adenosine triphosphate => 7-Cyano-7-carbaguanine + ADP + Phosphate + Water
2,5-Diketo-D-gluconate + NAD(P)H + Hydrogen ion => 2-keto-L-gulonate + NAD(P)+
2-keto-L-gulonate + NAD(P)H + Hydrogen ion => L-Idonate + NAD(P)+
Hydrogen peroxide => Water + Oxygen
Uridine 5'-diphosphate + Water => Phosphate + Uridine 5'-monophosphate + Hydrogen ion
CDP + Water => Phosphate + Cytidine monophosphate + Hydrogen ion
Ascorbic acid + Hydrogen peroxide + Hydrogen ion => Ascorbic acid + L-dehydro-ascorbate + Water
2-(a-Hydroxyethyl)thiamine diphosphate + Pyruvate-dehydrogenase-lipoate => Thiamine pyrophosphate + Pyruvate-dehydrogenase-acetylDHlipoyl
Hydrogen ion + Pyruvic acid + Thiamine pyrophosphate => 2-(a-Hydroxyethyl)thiamine diphosphate + Carbon dioxide (R00014)
2-[(2R,5Z)-(2-carboxy-4-methylthiazol-5(2H)-ylidene]ethyl phosphate + 2-Methyl-4-amino-5-hydroxymethylpyrimidine diphosphate + Hydrogen ion => Thiamine monophosphate + Carbon dioxide + Pyrophosphate
Thymine + Oxygen + FMNH => (Z)-2-methylureidoacrylate peracid + Flavin Mononucleotide + Hydrogen ion
(Z)-2-methylureidoacrylate peracid + Water => (Z)-2-methyl-peroxyaminoacrylate + Carbamic acid + Hydrogen ion
Adenosine triphosphate + Hydrogen carbonate + Ammonia => ADP + Phosphate + Carbamoylphosphate + Hydrogen ion
a long-chain acyl-CoA + Glycerol 3-phosphate => a 1-acyl-sn-glycerol-3-phosphate + Coenzyme A
a 1-acyl-sn-glycerol-3-phosphate + a long-chain acyl-CoA => Coenzyme A + PA(16:0/16:0)
S-(Hydroxymethyl)glutathione <=> Formaldehyde + Glutathione
Succinyl-CoA + Acetyl-CoA <= 3-Oxoadipyl-CoA + Coenzyme A
Hydrogen ion + Tetrahydrodipicolinate + Water => L-α-amino-ε-keto-pimelate
NADP + Water <= NAD + Phosphate (R00118)
S-Adenosylmethionine + a demethylated methyl acceptor => S-Adenosylhomocysteine + a methylated methyl acceptor
Guanosine triphosphate => Cyclic pyranopterin monophosphate + Pyrophosphate
Hydrogen ion + Molybdopterin + Adenosine triphosphate => Adenylated molybdopterin + Pyrophosphate
Adenylated molybdopterin + Molybdate => molybdenum cofactor + Adenosine monophosphate + Water
Oxalosuccinic acid + Hydrogen ion => Oxoglutaric acid + Carbon dioxide
Hydrogen ion + Lipoic acid + Adenosine triphosphate => Lipoyl-AMP + Pyrophosphate
adenosylcobalamin 5'-phosphate + Water => Adenosylcobalamin + Phosphate
3-Hydroxypropanoate + NADP <= Malonic semialdehyde + NADPH + Hydrogen ion
2-Succinyl-5-enolpyruvyl-6-hydroxy-3-cyclohexene-1-carboxylate => (1R,6R)-6-Hydroxy-2-succinylcyclohexa-2,4-diene-1-carboxylate + Pyruvic acid (R08166)
Isocitric acid + NADP => Oxalosuccinic acid + NADPH + Hydrogen ion (R01899)
Hydrogen peroxide + Reduced Thioredoxin => 2 Water + Oxidized Thioredoxin (PMID 21988831)
Ribose 1,5-bisphosphate + Adenosine triphosphate => Phosphoribosyl pyrophosphate + ADP (R06836)
Iron + Hydrogen ion + Oxygen => Fe3+ + Water
Thymidine 5'-triphosphate + Glucose 1-phosphate + Hydrogen ion <=> dTDP-D-Glucose + Pyrophosphate (R02328; PMID 21988831)
Adenosine triphosphate + D-Galactose + Alpha-D-Galactose <=> ADP + Galactose 1-phosphate + Hydrogen ion (R01092; PMID 22102590, 21988831)
Uridine 5''-diphospho-{beta}-4-deoxy-4-amino-L-arabinose + Oxoglutaric acid <=> UDP-4-Keto-pyranose + L-Glutamate
Hydrogen ion + Ethyl-2-methylacetoacetate + NADPH <=> Ethyl-(2R)-methyl-(3S)-hydroxybutanoate + NADP
KDO2-Lipid A + 4-amino-4-deoxy-α-L-arabinopyranosyl ditrans,octacis-undecaprenyl phosphate => L-Ara4N-modified KDO2-Lipid A + Di-trans,poly-cis-undecaprenyl phosphate
3-Hydroxyadipyl-CoA + NAD <=> Hydrogen ion + 3-Oxoadipyl-CoA + NADH
Fructose 1,6-bisphosphate <=> Dihydroxyacetone phosphate + D-Glyceraldehyde 3-phosphate (R01068; PMID 22102590, 21988831)
UDP-N-Acetylmuraminate + L-Ala-D-Glu-meso-A2pm + Adenosine triphosphate => Hydrogen ion + UDP-N-Acetylmuramoyl-L-alanyl-D-glutamyl-meso-2,6-diaminoheptanedioate + ADP + Phosphate
4-Amino-5-hydroxymethyl-2-methylpyrimidine + Adenosine triphosphate <=> 4-Amino-2-methyl-5-phosphomethylpyrimidine + ADP + Hydrogen ion + 4-amino-5-phosphonooxymethyl-2-methylpyrimidine (R03471; PMID 22102590, 21988831)
Hydrogen ion + molybdenum cofactor + Guanosine triphosphate <=> Molybdopterin guanine dinucleotide + Pyrophosphate
Propionyl-CoA + Succinic acid <=> Propionic acid + Succinyl-CoA
a 5,10-methylene-tetrahydrofolate + L-Glutamate + Adenosine triphosphate => a 5,10-methylene-tetrahydrofolate + Phosphate + ADP
Cu+ + Hydrogen ion + Oxygen => Copper + Water
Taurine + Oxoglutaric acid + Oxygen => Hydrogen ion + Aminoacetaldehyde + Sulfite + Succinic acid + Carbon dioxide (PMID 22102590)
D-Allulose-6-phosphate => Fructose 6-phosphate
Formic acid + an oxidized electron acceptor + Hydrogen ion => Carbon dioxide + a reduced electron acceptor
peptidoglycan D-alanyl-DAP crosslink + Water <=> peptidoglycan tetrapeptide, glycan chain 2 + peptidoglycan tetrapeptide, glycan chain 1
Uridine 5''-diphospho-{beta}-4-deoxy-4-formamido-L-arabinose + Di-trans,poly-cis-undecaprenyl phosphate => 4-deoxy-4-formamido-α-L-arabinopyranosyl ditrans,octacis-undecaprenyl phosphate + Uridine 5'-diphosphate
D-Lactic acid + NAD <=> Hydrogen ion + NADH + Pyruvic acid (R00704; PMID 22102590, 21988831)
Cytidine + Water => D-ribose + Cytosine
Xanthosine + Water => D-ribose + Xanthine